Reaction: H2O + Lipoyl-6-aminoquinoline <-> Lipoate + 6-Aminoquinoline (SABIO-RK)

Bacillus subtilis var. natto: enzyme. Source: Determination of specific activities and kinetic constants of biotinidase and lipoamidase in LEW rat and Lactobacillus casei (Shirota) (PMID 16876490).
  H2O + Lipoyl-6-aminoquinoline => Lipoate + 6-Aminoquinoline; rate law Michaelis-Menten; pH 7, 37 °C; concentration(Lipoyl-6-aminoquinoline) 5e-06 to 2.5e-05 M, Km(Lipoyl-6-aminoquinoline) 5.88e-06 M, kcat/Km(Lipoyl-6-aminoquinoline) 71.3 M^-1 s^-1, Vmax 5.517e-09 mol s^-1 g^-1
Lactobacillus casei: enzyme. Source: Determination of specific activities and kinetic constants of biotinidase and lipoamidase in LEW rat and Lactobacillus casei (Shirota) (PMID 16876490).
  H2O + Lipoyl-6-aminoquinoline => Lipoate + 6-Aminoquinoline; rate law Michaelis-Menten; pH 7, 37 °C; Vmax 6.85e-09 mol s^-1 g^-1, kcat/Km(Lipoyl-6-aminoquinoline) 231 M^-1 s^-1, Km(Lipoyl-6-aminoquinoline) 2.25e-06 M, concentration(Lipoyl-6-aminoquinoline) 5e-06 to 2.5e-05 M
  Lipoyl-6-aminoquinoline + H2O => 6-Aminoquinoline + Lipoate; rate law Competitive product inhibition; pH 7, 37 °C; concentration(Lipoyl-6-aminoquinoline) 5e-06 to 2.5e-05 M, Ki(Lipoate) 0.000564 M, concentration(Lipoate) 0.0002 to 0.01 M
  Lipoyl-6-aminoquinoline + H2O => 6-Aminoquinoline + Lipoate; inhibited by Biotin; rate law Competitive inhibition; pH 7, 37 °C; Ki(Biotin) 0.000543 M, concentration(Biotin) 0.0001 to 0.001 M, concentration(Lipoyl-6-aminoquinoline) 5e-06 to 2.5e-05 M
  H2O + Lipoyl-6-aminoquinoline => Lipoate + 6-Aminoquinoline
  Lipoyl-6-aminoquinoline + H2O => Lipoate + 6-Aminoquinoline
Rattus norvegicus: enzyme. Source: Determination of specific activities and kinetic constants of biotinidase and lipoamidase in LEW rat and Lactobacillus casei (Shirota) (PMID 16876490).
  H2O + Lipoyl-6-aminoquinoline => Lipoate + 6-Aminoquinoline; tissue serum; rate law Michaelis-Menten; pH 7, 37 °C; Vmax 3.367e-09 mol s^-1 g^-1, kcat/Km(Lipoyl-6-aminoquinoline) 8.8 M^-1 s^-1, Km(Lipoyl-6-aminoquinoline) 2.9e-05 M, concentration(Lipoyl-6-aminoquinoline) 5e-06 to 2.5e-05 M
  Lipoyl-6-aminoquinoline + H2O => 6-Aminoquinoline + Lipoate; tissue serum; rate law Competitive product inhibition; pH 7, 37 °C; concentration(Lipoate) 0.0002 to 0.01 M, Ki(Lipoate) 4.43e-05 M, concentration(Lipoyl-6-aminoquinoline) 5e-06 to 2.5e-05 M
  H2O + Lipoyl-6-aminoquinoline => 6-Aminoquinoline + Lipoate; tissue liver; rate law Michaelis-Menten; pH 7, 37 °C; kcat/Km(Lipoyl-6-aminoquinoline) 259 M^-1 s^-1, Km(Lipoyl-6-aminoquinoline) 6.45e-06 M, Vmax 2.2e-08 mol s^-1 g^-1, concentration(Lipoyl-6-aminoquinoline) 5e-06 to 2.5e-05 M
  Lipoyl-6-aminoquinoline + H2O => Lipoate + 6-Aminoquinoline; tissue liver; rate law Competitive product inhibition; pH 7, 37 °C; Ki(Lipoate) 0.000317 M, concentration(Lipoyl-6-aminoquinoline) 5e-06 to 2.5e-05 M, concentration(Lipoate) 0.0002 to 0.01 M
  Lipoyl-6-aminoquinoline + H2O => Lipoate + 6-Aminoquinoline; tissue kidney; rate law Michaelis-Menten; pH 7, 37 °C; Vmax 3.617e-09 mol s^-1 g^-1, kcat/Km(Lipoyl-6-aminoquinoline) 15.8 M^-1 s^-1, Km(Lipoyl-6-aminoquinoline) 1.74e-05 M, concentration(Lipoyl-6-aminoquinoline) 5e-06 to 2.5e-05 M
  Lipoyl-6-aminoquinoline + H2O => Lipoate + 6-Aminoquinoline; tissue heart; rate law Michaelis-Menten; pH 7, 37 °C; Km(Lipoyl-6-aminoquinoline) 2.95e-05 M, Vmax 1.075e-09 mol s^-1 g^-1, concentration(Lipoyl-6-aminoquinoline) 5e-06 to 2.5e-05 M, kcat/Km(Lipoyl-6-aminoquinoline) 2.8 M^-1 s^-1
  H2O + Lipoyl-6-aminoquinoline => Lipoate + 6-Aminoquinoline; tissue liver; rate law Michaelis-Menten; pH 7, 37 °C; Vmax 3.15e-08 mol s^-1 g^-1, concentration(Lipoyl-6-aminoquinoline) 5e-06 to 2.5e-05 M, Km(Lipoyl-6-aminoquinoline) 2.15e-05 M, kcat/Km(Lipoyl-6-aminoquinoline) 54.1 M^-1 s^-1
  H2O + Lipoyl-6-aminoquinoline => Lipoate + 6-Aminoquinoline; tissue liver; rate law Michaelis-Menten; pH 7, 37 °C; Vmax 2.1e-08 mol s^-1 g^-1, kcat/Km(Lipoyl-6-aminoquinoline) 119 M^-1 s^-1, Km(Lipoyl-6-aminoquinoline) 6.5e-06 M, concentration(Lipoyl-6-aminoquinoline) 5e-06 to 2.5e-05 M
  H2O + Lipoyl-6-aminoquinoline => 6-Aminoquinoline + Lipoate; tissue duodenum; rate law Michaelis-Menten; pH 7, 37 °C; Km(Lipoyl-6-aminoquinoline) 5.56e-05 M, concentration(Lipoyl-6-aminoquinoline) 5e-06 to 2.5e-05 M, kcat/Km(Lipoyl-6-aminoquinoline) 12.8 M^-1 s^-1, Vmax 1.933e-08 mol s^-1 g^-1
  Lipoyl-6-aminoquinoline + H2O => Lipoate + 6-Aminoquinoline; tissue duodenum; rate law Michaelis-Menten; pH 7, 37 °C; Km(Lipoyl-6-aminoquinoline) 4.98e-05 M, Vmax 1.117e-08 mol s^-1 g^-1, concentration(Lipoyl-6-aminoquinoline) 5e-06 to 2.5e-05 M, kcat/Km(Lipoyl-6-aminoquinoline) 8.3 M^-1 s^-1
  H2O + Lipoyl-6-aminoquinoline => 6-Aminoquinoline + Lipoate; tissue jejunum; rate law Michaelis-Menten; pH 7, 37 °C; kcat/Km(Lipoyl-6-aminoquinoline) 9.6 M^-1 s^-1, concentration(Lipoyl-6-aminoquinoline) 5e-06 to 2.5e-05 M, Km(Lipoyl-6-aminoquinoline) 4.72e-05 M, Vmax 1.232e-08 mol s^-1 g^-1
  Lipoyl-6-aminoquinoline + H2O => Lipoate + 6-Aminoquinoline; tissue jejunum; rate law Michaelis-Menten; pH 7, 37 °C; Vmax 1.208e-08 mol s^-1 g^-1, kcat/Km(Lipoyl-6-aminoquinoline) 9.5 M^-1 s^-1, concentration(Lipoyl-6-aminoquinoline) 5e-06 to 2.5e-05 M, Km(Lipoyl-6-aminoquinoline) 4.71e-05 M
  H2O + Lipoyl-6-aminoquinoline => Lipoate + 6-Aminoquinoline; tissue ileum; rate law Michaelis-Menten; pH 7, 37 °C; kcat/Km(Lipoyl-6-aminoquinoline) 4.2 M^-1 s^-1, Vmax 1.243e-08 mol s^-1 g^-1, Km(Lipoyl-6-aminoquinoline) 0.000109 M, concentration(Lipoyl-6-aminoquinoline) 5e-06 to 2.5e-05 M
  Lipoyl-6-aminoquinoline + H2O => 6-Aminoquinoline + Lipoate; tissue ileum; rate law Michaelis-Menten; pH 7, 37 °C; concentration(Lipoyl-6-aminoquinoline) 5e-06 to 2.5e-05 M, kcat/Km(Lipoyl-6-aminoquinoline) 1.8 M^-1 s^-1, Km(Lipoyl-6-aminoquinoline) 0.000109 M, Vmax 5.2e-09 mol s^-1 g^-1
  Lipoyl-6-aminoquinoline + H2O => Lipoate + 6-Aminoquinoline; tissue pancreas; rate law Michaelis-Menten; pH 7, 37 °C; Vmax 1.165e-08 mol s^-1 g^-1, concentration(Lipoyl-6-aminoquinoline) 5e-06 to 2.5e-05 M, Km(Lipoyl-6-aminoquinoline) 2.2e-05 M, kcat/Km(Lipoyl-6-aminoquinoline) 19.5 M^-1 s^-1
  H2O + Lipoyl-6-aminoquinoline => 6-Aminoquinoline + Lipoate; tissue pancreas; rate law Michaelis-Menten; pH 7, 37 °C; Vmax 8.367e-09 mol s^-1 g^-1, Km(Lipoyl-6-aminoquinoline) 1.89e-05 M, kcat/Km(Lipoyl-6-aminoquinoline) 16.3 M^-1 s^-1, concentration(Lipoyl-6-aminoquinoline) 5e-06 to 2.5e-05 M
  Lipoyl-6-aminoquinoline + H2O => 6-Aminoquinoline + Lipoate; tissue pancreas; rate law Michaelis-Menten; pH 7, 37 °C; Km(Lipoyl-6-aminoquinoline) 4.15e-05 M, concentration(Lipoyl-6-aminoquinoline) 5e-06 to 2.5e-05 M, Vmax 3.617e-09 mol s^-1 g^-1, kcat/Km(Lipoyl-6-aminoquinoline) 3.2 M^-1 s^-1
  Lipoyl-6-aminoquinoline + H2O => Lipoate + 6-Aminoquinoline; tissue pancreas; rate law Michaelis-Menten; pH 7, 37 °C; Vmax 3.983e-09 mol s^-1 g^-1, concentration(Lipoyl-6-aminoquinoline) 5e-06 to 2.5e-05 M, kcat/Km(Lipoyl-6-aminoquinoline) 3.8 M^-1 s^-1, Km(Lipoyl-6-aminoquinoline) 3.92e-05 M
  H2O + Lipoyl-6-aminoquinoline => Lipoate + 6-Aminoquinoline; tissue cerebrum; rate law Michaelis-Menten; pH 7, 37 °C; kcat/Km(Lipoyl-6-aminoquinoline) 7.1 M^-1 s^-1, Vmax 3.55e-09 mol s^-1 g^-1, concentration(Lipoyl-6-aminoquinoline) 5e-06 to 2.5e-05 M, Km(Lipoyl-6-aminoquinoline) 1.85e-05 M
  H2O + Lipoyl-6-aminoquinoline => 6-Aminoquinoline + Lipoate; tissue cerebrum; rate law Michaelis-Menten; pH 7, 37 °C; Km(Lipoyl-6-aminoquinoline) 1.76e-05 M, concentration(Lipoyl-6-aminoquinoline) 5e-06 to 2.5e-05 M, Vmax 6.067e-09 mol s^-1 g^-1, kcat/Km(Lipoyl-6-aminoquinoline) 10.8 M^-1 s^-1
  Lipoyl-6-aminoquinoline + H2O => Lipoate + 6-Aminoquinoline; tissue cerebellum; rate law Michaelis-Menten; pH 7, 37 °C; Km(Lipoyl-6-aminoquinoline) 8.8e-06 M, concentration(Lipoyl-6-aminoquinoline) 5e-06 to 2.5e-05 M, kcat/Km(Lipoyl-6-aminoquinoline) 18.2 M^-1 s^-1, Vmax 4.333e-09 mol s^-1 g^-1
  Lipoyl-6-aminoquinoline + H2O => Lipoate + 6-Aminoquinoline; tissue cerebellum; rate law Michaelis-Menten; pH 7, 37 °C; kcat/Km(Lipoyl-6-aminoquinoline) 10.8 M^-1 s^-1, Km(Lipoyl-6-aminoquinoline) 8.8e-06 M, Vmax 2.567e-09 mol s^-1 g^-1, concentration(Lipoyl-6-aminoquinoline) 5e-06 to 2.5e-05 M
  H2O + Lipoyl-6-aminoquinoline => 6-Aminoquinoline + Lipoate; tissue large intestine; rate law Michaelis-Menten; pH 7, 37 °C; Km(Lipoyl-6-aminoquinoline) 5.41e-05 M, concentration(Lipoyl-6-aminoquinoline) 5e-06 to 2.5e-05 M, kcat/Km(Lipoyl-6-aminoquinoline) 2.3 M^-1 s^-1, Vmax 3.4e-09 mol s^-1 g^-1
  H2O + Lipoyl-6-aminoquinoline => Lipoate + 6-Aminoquinoline; tissue testis; rate law Michaelis-Menten; pH 7, 37 °C; Vmax 2.883e-09 mol s^-1 g^-1, Km(Lipoyl-6-aminoquinoline) 1.55e-05 M, concentration(Lipoyl-6-aminoquinoline) 5e-06 to 2.5e-05 M
  H2O + Lipoyl-6-aminoquinoline => Lipoate + 6-Aminoquinoline; tissue stomach; rate law Michaelis-Menten; pH 7, 37 °C; Vmax 1.85e-09 mol s^-1 g^-1, kcat/Km(Lipoyl-6-aminoquinoline) 0.73 M^-1 s^-1, Km(Lipoyl-6-aminoquinoline) 9.3e-05 M, concentration(Lipoyl-6-aminoquinoline) 5e-06 to 2.5e-05 M
  Lipoyl-6-aminoquinoline + H2O => Lipoate + 6-Aminoquinoline; tissue stomach; rate law Michaelis-Menten; pH 7, 37 °C; Vmax 1.333e-09 mol s^-1 g^-1, kcat/Km(Lipoyl-6-aminoquinoline) 0.62 M^-1 s^-1, Km(Lipoyl-6-aminoquinoline) 8e-05 M, concentration(Lipoyl-6-aminoquinoline) 5e-06 to 2.5e-05 M
  Lipoyl-6-aminoquinoline + H2O => 6-Aminoquinoline + Lipoate; tissue stomach; rate law Michaelis-Menten; pH 7, 37 °C; concentration(Lipoyl-6-aminoquinoline) 5e-06 to 2.5e-05 M, Km(Lipoyl-6-aminoquinoline) 2.22e-05 M, kcat/Km(Lipoyl-6-aminoquinoline) 1 M^-1 s^-1, Vmax 6e-10 mol s^-1 g^-1
  H2O + Lipoyl-6-aminoquinoline => Lipoate + 6-Aminoquinoline; tissue stomach; rate law Michaelis-Menten; pH 7, 37 °C; Vmax 2.167e-09 mol s^-1 g^-1, Km(Lipoyl-6-aminoquinoline) 2.63e-05 M, concentration(Lipoyl-6-aminoquinoline) 5e-06 to 2.5e-05 M, kcat/Km(Lipoyl-6-aminoquinoline) 3 M^-1 s^-1
  H2O + Lipoyl-6-aminoquinoline => 6-Aminoquinoline + Lipoate; tissue esophagus; rate law Michaelis-Menten; pH 7, 37 °C; Km(Lipoyl-6-aminoquinoline) 8.7e-05 M, Vmax 1.317e-09 mol s^-1 g^-1, kcat/Km(Lipoyl-6-aminoquinoline) 0.56 M^-1 s^-1, concentration(Lipoyl-6-aminoquinoline) 5e-06 to 2.5e-05 M
  H2O + Lipoyl-6-aminoquinoline => Lipoate + 6-Aminoquinoline; tissue esophagus; rate law Michaelis-Menten; pH 7, 37 °C; concentration(Lipoyl-6-aminoquinoline) 5e-06 to 2.5e-05 M, Km(Lipoyl-6-aminoquinoline) 8.7e-05 M, Vmax 1.317e-09 mol s^-1 g^-1, kcat/Km(Lipoyl-6-aminoquinoline) 0.56 M^-1 s^-1
  Lipoyl-6-aminoquinoline + H2O => Lipoate + 6-Aminoquinoline; tissue lung; rate law Michaelis-Menten; pH 7, 37 °C; Km(Lipoyl-6-aminoquinoline) 3.38e-05 M, Vmax 1.233e-09 mol s^-1 g^-1, kcat/Km(Lipoyl-6-aminoquinoline) 1.4 M^-1 s^-1, concentration(Lipoyl-6-aminoquinoline) 5e-06 to 2.5e-05 M
  H2O + Lipoyl-6-aminoquinoline => Lipoate + 6-Aminoquinoline; tissue spleen; rate law Michaelis-Menten; pH 7, 37 °C; kcat/Km(Lipoyl-6-aminoquinoline) 0.98 M^-1 s^-1, Km(Lipoyl-6-aminoquinoline) 3.57e-05 M, concentration(Lipoyl-6-aminoquinoline) 5e-06 to 2.5e-05 M, Vmax 9.5e-10 mol s^-1 g^-1
  Lipoyl-6-aminoquinoline + H2O => Lipoate + 6-Aminoquinoline; tissue spleen; rate law Michaelis-Menten; pH 7, 37 °C; Km(Lipoyl-6-aminoquinoline) 2.38e-05 M, kcat/Km(Lipoyl-6-aminoquinoline) 1.5 M^-1 s^-1, Vmax 9.667e-10 mol s^-1 g^-1, concentration(Lipoyl-6-aminoquinoline) 5e-06 to 2.5e-05 M
  H2O + Lipoyl-6-aminoquinoline => Lipoate + 6-Aminoquinoline; tissue heart; rate law Michaelis-Menten; pH 7, 37 °C; Km(Lipoyl-6-aminoquinoline) 2.95e-05 M, concentration(Lipoyl-6-aminoquinoline) 5e-06 to 2.5e-05 M, kcat/Km(Lipoyl-6-aminoquinoline) 0.61 M^-1 s^-1, Vmax 4.833e-10 mol s^-1 g^-1
  Lipoyl-6-aminoquinoline + H2O => 6-Aminoquinoline + Lipoate; tissue heart; rate law Michaelis-Menten; pH 7, 37 °C; concentration(Lipoyl-6-aminoquinoline) 5e-06 to 2.5e-05 M, Km(Lipoyl-6-aminoquinoline) 3.73e-05 M, Vmax 2.05e-09 mol s^-1 g^-1, kcat/Km(Lipoyl-6-aminoquinoline) 2 M^-1 s^-1
  H2O + Lipoyl-6-aminoquinoline => Lipoate + 6-Aminoquinoline; tissue kidney; rate law Michaelis-Menten; pH 7, 37 °C; concentration(Lipoyl-6-aminoquinoline) 5e-06 to 2.5e-05 M, kcat/Km(Lipoyl-6-aminoquinoline) 0.6 M^-1 s^-1, Km(Lipoyl-6-aminoquinoline) 1.74e-05 M, Vmax 2.833e-10 mol s^-1 g^-1
  Lipoyl-6-aminoquinoline + H2O => 6-Aminoquinoline + Lipoate; tissue kidney; rate law Michaelis-Menten; pH 7, 37 °C; Vmax 1.317e-09 mol s^-1 g^-1, kcat/Km(Lipoyl-6-aminoquinoline) 2.2 M^-1 s^-1, Km(Lipoyl-6-aminoquinoline) 2.22e-05 M, concentration(Lipoyl-6-aminoquinoline) 5e-06 to 2.5e-05 M
  Lipoyl-6-aminoquinoline + H2O => Lipoate + 6-Aminoquinoline; tissue diaphragm; rate law Michaelis-Menten; pH 7, 37 °C; kcat/Km(Lipoyl-6-aminoquinoline) 0.14 M^-1 s^-1, concentration(Lipoyl-6-aminoquinoline) 5e-06 to 2.5e-05 M, Km(Lipoyl-6-aminoquinoline) 6.02e-05 M, Vmax 2.333e-10 mol s^-1 g^-1
  H2O + Lipoyl-6-aminoquinoline => Lipoate + 6-Aminoquinoline; tissue diaphragm; rate law Michaelis-Menten; pH 7, 37 °C; Km(Lipoyl-6-aminoquinoline) 2.53e-05 M, Vmax 1.167e-10 mol s^-1 g^-1, kcat/Km(Lipoyl-6-aminoquinoline) 0.17 M^-1 s^-1, concentration(Lipoyl-6-aminoquinoline) 5e-06 to 2.5e-05 M
  H2O + Lipoyl-6-aminoquinoline => 6-Aminoquinoline + Lipoate; tissue uterus; rate law Michaelis-Menten; pH 7, 37 °C; Km(Lipoyl-6-aminoquinoline) 6.67e-05 M, kcat/Km(Lipoyl-6-aminoquinoline) 0.3 M^-1 s^-1, concentration(Lipoyl-6-aminoquinoline) 5e-06 to 2.5e-05 M, Vmax 5.333e-10 mol s^-1 g^-1